A KEGG ortholog group

Functional classification:
KEGG Orthology (KO) > Brite Hierarchies > Protein families: signaling and cellular processes > Glycosylphosphatidylinositol (GPI)-anchored proteins
Glycosylphosphatidylinositol (GPI)-anchored proteins > Others

The ortholog described above: prion like protein doppel
KEGG ortholog K27345
Symbol: PRND, PrPLP, DPL

Genes in model organisms:
Homo sapiens (human): PRND
Mus musculus (house mouse): Prn, Prnd
Rattus norvegicus (rat): Prnd

Cross-references:
TC: 1.C.48.1.4

References:
Moore RC et al. Ataxia in prion protein (PrP)-deficient mice is associated with upregulation of the novel PrP-like protein doppel. J Mol Biol 292:797-817 (1999) doi:10.1006/jmbi.1999.3108
Al-Hilal TA et al. Targeting prion-like protein doppel selectively suppresses tumor angiogenesis. J Clin Invest 126:1251-66 (2016) doi:10.1172/JCI83427
